L-threonine degradation via oxydo-reductase pathway in Burkholderia pseudomallei (strain 1106a)

Class: Amino-acid degradation

Sub-pathway: glycine from L-threonine
Step 1 of 2: L-threonine 3-dehydrogenase, gene tdh (BURPS1106A_A0006), UniProt A3P139, EC 1.1.1.103
  L-threonine + NAD(+) = (2S)-2-amino-3-oxobutanoate + NADH + H(+) [RHEA:13161]
  Cofactors: Zn(2+)
  Location: Cytoplasm
  Function: Catalyzes the NAD(+)-dependent oxidation of L-threonine to 2-amino-3-ketobutyrate.
  Evidence for the pathway: by sequence model
